MNXR181537: alcohol dehydrogenase [NAD(P)+]

Reaction: NADH + decanal = (2E)-geraniol + NAD(+)
Not balanced or not checked.
EC numbers: 1.1.1.71 (alcohol dehydrogenase [NAD(P)(+)])

The same reaction in each source database:
- ModelSEED rxn36211 (alcohol dehydrogenase [NAD(P)+]; ALCOHOL-DEHYDROGENASE-NADP+-RXN.c.metaexp.CPD-8490_GERANIOL_NAD_NADH; alcohol dehydrogenase [NAD(P)]; alcohol:NAD(P)+ oxidoreductase; aldehyde reductase (NADPH/NADH); retinal reductase): NAD + 3 H+ + Geraniol = NADH + Decanal
